Relations of Homo sapiens ATP5PO in Comparative Toxicogenomics Database, through Pathway Commons
This database curates links between chemicals and genes. Its gene-to-gene pairs are inferred by rule, often only because both genes are linked to the same chemical, so the cited papers may not show a direct effect.

ATP5PO has its state changed by AQP7 [PMID 11972053, 32406909]; AQP9 [PMID 11972053, 19341753, 32406909]; AS3MT [PMID 28537708, 32406909]; CTSL [PMID 23968587, 32406909]; GSTO1 [PMID 16930657, 32406909]; PNP [PMID 12928150, 19248796, 32406909]; SLCO1B1 [PMID 16479312, 32406909].
ATP5PO is affected by 4,4'-sulfonyldiphenol [PMID 34186270]; Bisphenol B [PMID 34186270]; CD437 [PMID 12958071]; CGP 52608 [PMID 28238834]; Cuprizon [PMID 34122009]; Vanadium [PMID 19000753]; arsenite(3-) [PMID 32406909]; artenimol; atrazine [PMID 22378314, 27114639]; benzo[a]pyrene [PMID 27901495]; benzo[e]pyrene [PMID 30157460]; bisphenol A [PMID 30903817, 31601247, 34186270, 37567409]; bisphenol F [PMID 34186270]; cannabidiol [PMID 34122009]; chloropicrin [PMID 26352163, 28476498]; copper(II) sulfate [PMID 19549813]; cyclosporin A [PMID 25562108]; doxorubicin [PMID 29385562, 29803840]; ivermectin [PMID 32959892]; lead(0) [PMID 28903495]; menadione [PMID 20044591]; methapyrilene [PMID 30157460]; paracetamol [PMID 29067470, 31059760]; rotenone [PMID 18191903]; sarin [PMID 19522546].
ATP5PO is affected by valproic acid [PMID 25979313, 29501571]; zidovudine [PMID 16894629].
ATP5PO is in a complex with G3BP1; RORA.